(R)-pantoate:beta-alanine ligase (AMP-forming)
KEGG reaction R02473

## Equation
ATP + (R)-Pantoate + beta-Alanine <=> AMP + Diphosphate + Pantothenate

## Compounds
  ATP (C00002, C10H16N5O13P3)
  Diphosphate (C00013, H4P2O7)
  AMP (C00020, C10H14N5O7P)
  beta-Alanine (C00099, C3H7NO2)
  (R)-Pantoate (C00522, C6H12O4)
  Pantothenate (C00864, C9H17NO5)

## Substrate-product pairs
  beta-Alanine / Pantothenate (RC00096)
  (R)-Pantoate / Pantothenate (RC00141)

## Pathways
  beta-Alanine metabolism (map00410)
  Pantothenate and CoA biosynthesis (map00770)
  Metabolic pathways (map01100)
  Biosynthesis of secondary metabolites (map01110)
  Biosynthesis of cofactors (map01240)

## Modules
  Pantothenate biosynthesis, valine/L-aspartate => pantothenate (M00119)
  Pantothenate biosynthesis, 2-oxoisovalerate/spermine => pantothenate (M00913)

## Enzymes
  pantoate---beta-alanine ligase (AMP-forming) (EC 6.3.2.1)

## Orthologs
  pantoate--beta-alanine ligase (panC, K01918): budding yeast PAN6; Arabidopsis PANC; E. coli panC
  pantoate ligase / CMP/dCMP kinase (panC-cmk, K13799)

## Cross-references
  RHEA: 10915
